Lrrc46 mouse PMID:35955660
Organism: Mus musculus
Type: Gene Ontology causal activity model
Gene products: Lrrc46

Activities:
1. activity of Lrrc46 [PMID 35955660]
   occurs in: sperm midpiece [PMID 35955660]

2. activity of Lrrc46 [PMID 35955660]
   is causally upstream of or within spermatid development [PMID 35955660]

3. activity of Lrrc46 [PMID 35955660]
   is causally upstream of or within single fertilization [PMID 35955660]

4. activity of Lrrc46 [PMID 35955660]
   is causally upstream of or within sperm flagellum assembly [PMID 35955660]

5. activity of Lrrc46 [PMID 35955660]
   is causally upstream of or within step 6 (maintenance of cell number) [PMID 35955660]

6. maintenance of cell number
   occurs in: sperm [PMID 35955660]

7. activity of Lrrc46 [PMID 35955660]
   occurs in: sperm flagellum [PMID 35955660]

8. activity of Lrrc46 [PMID 35955660]
   is causally upstream of or within sperm mitochondrial sheath assembly [PMID 35955660]

9. activity of Lrrc46 [PMID 35955660]
   is causally upstream of or within step 10 (axoneme assembly) [PMID 35955660]

10. axoneme assembly
   occurs in: sperm [PMID 35955660]